Automatic matches of the figure's words to Homo sapiens gene names (unchecked): FAS, IGF1R, ATD

Caption: A simplified hypothetical illustration of signaling in response to low and high LET IR in U-1810 cells. The NSCLC cell line U-1810 can resist apoptosis when treated with low LET IR. However, in response to high LET IR, these cells start a proapoptotic signaling through an early activation of JNK. Left, a hypothetical explanation is that high LET IR causes a decrease of 14-3-3 and possibly phosphorylation of c-Abl by JNK (I). As a consequence, c-Abl cannot form a complex with 14-3-3 (II) and is allowed to translocate to the nucleus (III) where it is activated by IR-induced DNA damage that in turn through activation of MKK4 mediates a late JNK activation (IV). This subsequently leads to activation of various proapoptotic signaling molecules and activation of mitochondria resulting in an apoptotic cell death. JNK may also phosphorylate the transcriptional factor c-Jun, which can increase expression of Fas ligand (V) and thereby activate non-mitochondria-mediated apoptotic signaling (VI). High LET IR also deactivates p38 that in turn inhibits the IGF-1R-mediated survival signaling in these NSCLC cells (VII). Right, in contrast, low LET IR can neither activate JNK-mediated apoptotic signaling (VIII) nor inhibit p38-mediated survival signaling via the IGF-1R/phosphatidylinositol 3-kinase (PI3K)/Akt pathway (IX). As a result, U-1810 cells can resist low LET IR-induced apoptotic cell death. Fas R, Fas receptor; cyt. c, cytochrome c. FOX, Forkhead box.
Paper: Proteomics and Pathway Analysis Identifies JNK Signaling as Critical for High Linear Energy Transfer Radiation-induced Apoptosis in Non-small Lung Cancer Cells. Sara Ståhl, et al. Mol Cell Proteomics. 2009 May;8(5):1117-1129. PMC2689776, F ig . 7
Pathway figure: Proteomics and Pathway Analysis Identifies JNK Signaling as Critical for High Linear Energy Transfer Radiation-induced Apoptosis in Non-small Lung Cancer Cells
